isomaltose 6-alpha-D-glucanohydrolase
KEGG reaction R01718

## Equation
Isomaltose + H2O <=> alpha-D-Glucose + D-Glucose

## Compounds
* H2O (C00001, H2O)
* D-Glucose (C00031, C6H12O6)
* Isomaltose (C00252, C12H22O11)
* alpha-D-Glucose (C00267, C6H12O6)

## Substrate-product pairs
* D-Glucose / Isomaltose (RC00059)
* Isomaltose / alpha-D-Glucose (RC00451)

## Pathways
* Starch and sucrose metabolism (map00500)
* Metabolic pathways (map01100)

## Enzymes
* oligo-1,6-glucosidase (EC 3.2.1.10)

## Orthologs
* oligo-1,6-glucosidase (IMA, malL, K01182): budding yeast MAL32, IMA1, MAL12, IMA3, IMA5, IMA4, IMA2
* sucrase-isomaltase (SI, K01203): human SI

## Comment
* Same as: R06080

## Cross-references
* RHEA: 68867
